Methyl Parathion
Homo sapiens, Comparative Toxicogenomics Database, MeSH D008743

Methyl Parathion results in increased expression of mRNA:
- CDKN1A, GADD45A, MDM2, TP53 (PMID 18418871)
- AKR1C1, AKR1C2, CYP1A1 (PMID 19800895)
- IL1B, IL6, TNF (PMID 26948828)
- GSTA1 (PMID 21907274)

Methyl Parathion results in increased activity of protein:
- AKR1C1, AKR1C2 (PMID 19800895)
- CYP19A1 (PMID 16996190)

Methyl Parathion results in decreased activity of protein:
- ACHE (PMID 12191869)
- LCAT (PMID 4847537)

Methyl Parathion results in decreased expression of mRNA:
- PON1 (PMID 26948828)
- RIPK1 (PMID 26688254)

Methyl Parathion binds to protein:
- ALB (PMID 14700528)

Methyl Parathion results in increased expression of protein:
- GSTA1 (PMID 21907274)

Methyl Parathion results in decreased expression of protein:
- MKI67 (PMID 18418871)

Methyl Parathion metabolite affects the activity of protein:
- TP53 (PMID 35435491)

Interactions in context:
- [Methyl Parathion co-treated with decamethrin] results in decreased activity of ACHE protein (PMID 12191869)
- [Methyl Parathion co-treated with Parathion] results in decreased activity of ACHE protein (PMID 1512808)
- AKR1C1 protein affects the susceptibility to [Benzo(a)pyrene co-treated with Methyl Parathion] (PMID 19800895)
- Benzo(a)pyrene promotes the reaction [Methyl Parathion results in increased activity of AKR1C1 protein] (PMID 19800895)
- Methyl Parathion promotes the reaction [Benzo(a)pyrene results in increased expression of AKR1C1 mRNA] (PMID 19800895)
- AKR1C2 protein affects the susceptibility to [Benzo(a)pyrene co-treated with Methyl Parathion] (PMID 19800895)
- Benzo(a)pyrene promotes the reaction [Methyl Parathion results in increased activity of AKR1C2 protein] (PMID 19800895)
- Methyl Parathion promotes the reaction [Benzo(a)pyrene results in increased expression of AKR1C2 mRNA] (PMID 19800895)
- Dihydrotestosterone inhibits the reaction [Methyl Parathion results in increased activity of AR protein] (PMID 15064155)
- Methyl Parathion inhibits the reaction [[6-fluorotestosterone co-treated with Norgestrel] binds to and results in increased activity of AR protein] (PMID 33049310)
- Methyl Parathion inhibits the reaction [Metribolone results in increased activity of AR protein] (PMID 18324785)
- [Methyl Parathion co-treated with Parathion] results in decreased activity of BCHE protein (PMID 1512808)
- Methyl Parathion inhibits the reaction [Benzo(a)pyrene results in increased expression of CYP1A1 mRNA] (PMID 19800895)
- Methyl Parathion binds to and results in increased activity of ESR1 protein (PMID 33049310)
- Methyl Parathion binds to and results in increased activity of ESR2 protein (PMID 33049310)
- GSTA1 protein affects the metabolism of and results in decreased alkylation of Methyl Parathion (PMID 15103050)
- GSTT1 protein affects the metabolism of and results in decreased alkylation of Methyl Parathion (PMID 15103050)
- Methyl Parathion inhibits the reaction [[LCAT protein results in increased metabolism of Lecithins] which results in increased chemical synthesis of Cholesterol Esters] (PMID 4847537)
- Methyl Parathion binds to and results in increased activity of NR1I2 protein (PMID 33049310)
- Methyl Parathion results in decreased expression of and results in decreased activity of PON1 protein (PMID 26948828)
- Methyl Parathion binds to and results in increased activity of PPARG protein (PMID 33049310)

Effects on cell and tissue processes:
- Methyl Parathion results in increased positive regulation of cell death, in Keratinocytes, Cell Line (PMID 26688254)
- Methyl Parathion results in increased positive regulation of cell death, in Bronchi, Epithelial Cells, Cell Line (PMID 26688254)
- Methyl Parathion results in increased positive regulation of vacuole organization, in Keratinocytes, Cell Line (PMID 26688254)
- Methyl Parathion results in increased positive regulation of vacuole organization, in Bronchi, Epithelial Cells, Cell Line (PMID 26688254)
